Cholestane esters
=================

SwissLipids class SLM:000501273.
Parent class: Cholestane derivatives
ChEBI: CHEBI:131696
Lipid structures in the class: 12